phosphatidylethanolamine N-acyltransferase
KEGG ortholog K23278
Symbol: HRASLS5
EC: 2.3.1.-

[Functional classification]
KEGG Orthology (KO) > Not Included in Pathway or Brite > Unclassified: metabolism > Enzymes with EC numbers

[Genes in model organisms]
Homo sapiens (human): PLAAT5
Mus musculus (house mouse): Plaat5
Rattus norvegicus (rat): Plaat5

[References]
Jin XH et al. cDNA cloning and characterization of human and mouse Ca(2+)-independent phosphatidylethanolamine N-acyltransferases. Biochim Biophys Acta 1791:32-8 (2009) PMID:19000777
